acacetin biosynthesis

Source: MetaCyc pathway diagram

Identifier: PWY-5119

Processes:
1. SAM + apigenin => SAH + H+ + acacetin
   catalysed by: flavonoid 4'-O-methyltransferase (inhibited by iodoacetamide, mercuriphenyl acetate); apigenin 4'-O-methyltransferase (inhibited by SAH)
